WTM2 (SGD:S000005755)
Organism: Saccharomyces cerevisiae S288C
Type: Gene Ontology causal activity model

Annotated activities:
- WTM2 has DNA-binding transcription factor activity, RNA polymerase II-specific [PMID 16980392]
- WTM2 acts in negative regulation of transcription by RNA polymerase II (part of meiotic cell cycle) [PMID 9234739]
- WTM2 acts in negative regulation of silent mating-type cassette heterochromatin formation [PMID 9234739]
- WTM2 acts in positive regulation of transcription by RNA polymerase II [PMID 16980392]
- WTM2 acts in protein-containing complex localization [PMID 16452505]
- WTM2 acts in DNA damage response [PMID 16980392]
- WTM2 has protein binding; input RNR4 [PMID 16452505]
- WTM2 has protein binding; input RNR2 [PMID 16452505]
- WTM2 has transcription corepressor activity [PMID 9234739]
Other statements:
- WTM2 (located in cytosol) [PMID 22932476]
- WTM2 (located in nucleus) [PMID 9234739]